Guarana
KEGG drug D12031

Properties
* Source: Paullinia cupana
* Component: Caffeine, Theophylline, Theobromine, Tannin, Saponin

Efficacy
* Antithrombotic, Choleretic, Hypoglycemic, Stomachic

Classification
* Risk category of Japanese OTC drugs > Third-class OTC drugs > Crude drugs > Guarana
* Crude drugs > Dicot plants: rosids > Sapindaceae (soapberry family)

Comment
* Sapindaceae Guarana seed

Cross-references
* PubChem: 497620444
